A KEGG ortholog group

This ortholog is MFS transporter, SIT family, glutathione exchanger.
KEGG ortholog K24107
Symbol: GEX

## Genes in model organisms
* Saccharomyces cerevisiae (budding yeast): GEX1, GEX2
